Reaction: trimethylamine + an oxidized electron-transfer flavoprotein + H2O = formaldehyde + a reduced electron-transfer flavoprotein + dimethylamine
Not balanced or not checked.

The same reaction in each source database:
- MetaCyc: trimethylamine + H2O + an oxidized electron-transfer flavoprotein + H+ = dimethylamine + formaldehyde + a reduced electron-transfer flavoprotein
- ModelSEED: H2O + H+ + (CH3)3N + ETF-Oxidized = Formaldehyde + (CH3)2NH + ETF-Reduced

Names: trimethylamine dehydrogenase; 1.5.8.2-RXN.c; TMADh; trimethylamine:electron-transferring flavoprotein oxidoreductase (demethylating)
EC numbers: 1.5.8.2 (trimethylamine dehydrogenase)
Source identifiers: MetaCyc 1.5.8.2-RXN, ModelSEED rxn17253
MetaNetX MNXR114989
